A KEGG ortholog group

[Functional classification]
KEGG Orthology (KO) > Brite Hierarchies > Protein families: genetic information processing > Membrane trafficking
KEGG Orthology (KO) > Brite Hierarchies > Protein families: signaling and cellular processes > Cytokines and neuropeptides
KEGG Orthology (KO) > Brite Hierarchies > Protein families: signaling and cellular processes > Domain-containing proteins not elsewhere classified
Membrane trafficking > Endoplasmic reticulum (ER) - Golgi transport > Forward pathways > ER-Golgi intermediate compartment (ERGIC) proteins
Cytokines and neuropeptides > Neuropeptides > Neuropeptides (Unclassified)
Domain-containing proteins not elsewhere classified > EF-hand domain-containing proteins > Other EF-hand domain-containing proteins

The ortholog described above: nucleobindin
KEGG ortholog K20371
Symbol: NUCB

[Genes in model organisms]
Homo sapiens (human): NUCB1, NUCB2
Mus musculus (house mouse): Nucb1, Nucb2
Drosophila melanogaster (fruit fly): NUCB1
Caenorhabditis elegans (nematode): nucb-1
Rattus norvegicus (rat): Nucb2, Nucb1
Danio rerio (zebrafish): nucb2b, nucb2a, nucb1

[References]
Miura K et al. Molecular cloning of nucleobindin, a novel DNA-binding protein that contains both a signal peptide and a leucine zipper structure. Biochem Biophys Res Commun 187:375-80 (1992) PMID:1520323
Barnikol-Watanabe S et al. Human protein NEFA, a novel DNA binding/EF-hand/leucine zipper protein. Molecular cloning and sequence analysis of the cDNA, isolation and characterization of the protein. Biol Chem Hoppe Seyler 375:497-512 (1994) PMID:7811391
